Organism: Aster yellows witches'-broom phytoplasma (strain AYWB)

Member: Acyl carrier protein, gene acpP (AYWB_657), UniProt Q2NIG9
  Location: Cytoplasm
  Function: Carrier of the growing fatty acid chain in fatty acid biosynthesis.
  Evidence for the pathway: by sequence model

Pathway: fatty acid biosynthesis (lipid metabolism) in Aster yellows witches'-broom phytoplasma (strain AYWB).
